DCP1A: pathway-derived functional interactions
Reactome functional interaction network. Organism: Homo sapiens.

DCP1A acts on [catalysis] LSM1, LSM2, LSM3, LSM4, LSM5, LSM6, LSM7, PATL1.
DCP1A is acted on by [activation] EP300.
DCP1A is functionally linked, without direction, to [same complex, shared input] DCP2, DIS3, EXOSC1, EXOSC2, EXOSC3, EXOSC4, EXOSC5, EXOSC6, EXOSC7, EXOSC8, EXOSC9, FOXH1, SMAD2, SMAD4, TNPO1, XRN1, ZFP36, ZFP36L1.
DCP1A is functionally linked, without direction, to [same complex] DCP1B, DDX6, EDC3, EDC4.
DCP1A is functionally linked, without direction, to [shared input] CASC3, EIF4A3, EIF4G1, ETF1, FAU, GSPT1, GSPT2, MAGOH, MAGOHB, NCBP1, NCBP2, PABPC1, PNRC2, PPP2CA, PPP2R1A, PPP2R2A, RBM8A, RNPS1, RPL10, RPL10A, RPL11, RPL12, RPL13, RPL13A, RPL14, RPL15, RPL17, RPL18, RPL18A, RPL19, RPL21, RPL22, RPL23, RPL23A, RPL24, RPL26, RPL27, RPL27A, RPL28, RPL29, RPL3, RPL30, RPL31, RPL32, RPL34, RPL35, RPL35A, RPL36, RPL36A, RPL37, RPL37A, RPL38, RPL39, RPL4, RPL41, RPL5, RPL6, RPL7, RPL7A, RPL8, RPL9, RPLP0, RPLP1, RPLP2, RPS10, RPS11, RPS12, RPS13, RPS14, RPS15, RPS15A, RPS16, RPS17, RPS18, RPS19, RPS2, RPS20, RPS21, RPS23, RPS24, RPS25, RPS26, RPS27, RPS27A, RPS28, RPS29, RPS3, RPS3A, RPS4X, RPS4Y1, RPS5, RPS6, RPS7, RPS8, RPS9, RPSA, SMG1, SMG5, SMG6, SMG7, SMG8, SMG9, UBA52, UPF1, UPF2, UPF3A, UPF3B.